Organism: Phocaeicola vulgatus (strain ATCC 8482 / DSM 1447 / JCM 5826 / CCUG 4940 / NBRC 14291 / NCTC 11154) (Bacteroides vulgatus)

Sub-pathway: AMP from IMP
Step 1 of 2: Adenylosuccinate synthetase, gene purA (BVU_2018), UniProt A6L1X1, EC 6.3.4.4
  IMP + L-aspartate + GTP = N(6)-(1,2-dicarboxyethyl)-AMP + GDP + phosphate + 2 H(+) [RHEA:15753]
  Cofactors: Mg(2+)
  Location: Cytoplasm
  Function: Plays an important role in the de novo pathway of purine nucleotide biosynthesis. Catalyzes the first committed step in the biosynthesis of AMP from IMP.
  Evidence for the pathway: by sequence model

Pathway: AMP biosynthesis via de novo pathway (purine metabolism) in Phocaeicola vulgatus (strain ATCC 8482 / DSM 1447 / JCM 5826 / CCUG 4940 / NBRC 14291 / NCTC 11154) (Bacteroides vulgatus).
